slc12a10.2 (ZFIN:ZDB-GENE-060503-425)
GO-CAM causal activity model. Organism: Danio rerio.

Annotated activities:
- slc12a10.2 acts causally upstream of or within chloride ion homeostasis [PMID 19279294]
- slc12a10.2 acts causally upstream of or within sodium ion transport [PMID 19279294]
- slc12a10.2 acts causally upstream of or within chloride transport [PMID 19279294]
- slc12a10.2 acts causally upstream of or within sodium ion homeostasis [PMID 23924428]
- slc12a10.2 has sodium:chloride symporter activity [PMID 19279294]